A KEGG ortholog group

This ortholog is Bordetella phage reverse transcriptase.
KEGG ortholog K21038
Symbol: brt
EC: 2.7.7.49
